PISD (Homo sapiens): relations recorded in HumanCyc
These relations were computed from reaction records, so a cited paper may support only one of the underlying steps.

PISD catalyses a step that follows the step catalysed by PTDSS1 [PMID 19014349]; PTDSS2 [PMID 19014349].
PISD catalyses a step that precedes the step catalysed by ABCB1 [PMID 8898203]; OC90; PEMT; PLA2G1B [PMID 14998370]; PLAAT1 [PMID 22825852]; PLAAT2 [PMID 22825852]; PLAAT5 [PMID 19000777]; PTDSS2 [PMID 19014349].
PISD controls consumption of 3-sn-phosphatidyl-L-serine [PMID 17478478].
PISD controls production of phosphatidylethanolamine [PMID 9370338, 15052331].